PpGpp biosynthesis in Salmonella paratyphi B (strain ATCC BAA-1250 / SPB7)

Class: Purine metabolism

Sub-pathway: ppGpp from GTP
Step 2 of 2: Guanosine-5'-triphosphate,3'-diphosphate pyrophosphatase, gene gppA (SPAB_04859), UniProt A9MXF2, EC 3.6.1.40
  guanosine 3'-diphosphate 5'-triphosphate + H2O = guanosine 3',5'-bis(diphosphate) + phosphate + H(+) [RHEA:13073]
  Function: Catalyzes the conversion of pppGpp to ppGpp. Guanosine pentaphosphate (pppGpp) is a cytoplasmic signaling molecule which together with ppGpp controls the 'stringent response', an adaptive process that allows bacteria to respond to amino acid starvation, resulting in the coordinated regulation of numerous cellular activities.
  Evidence for the pathway: by sequence model
